MNXR203662: reaction in the MetaNetX namespace

Reaction: CMP (MNXM1103302) + an alpha-Neu5Ac-(2->3)-beta-D-Gal-(1->4)-beta-D-GlcNAc6S derivative (MNXM743567) = CMP-N-acetyl-beta-neuraminate (MNXM1103953) + a beta-D-galactosyl-(1->4)-N-acetyl-beta-D-6-sulfooxy-glucosaminyl derivative (MNXM1133185)
Not balanced or not checked.
Compounds:
- CMP (MNXM1103302; chebi:60377), C9H12N3O8P, charge -2, SMILES NC1=NC(=O)N([C@@H]2O[C@H](COP(=O)([O-])[O-])[C@@H](O)[C@H]2O)C=C1
- an alpha-Neu5Ac-(2->3)-beta-D-Gal-(1->4)-beta-D-GlcNAc6S derivative (MNXM743567; chebi:145345), C25H39N2O22S*, charge -2, SMILES [*]O[C@@H]1O[C@H](COS(=O)(=O)[O-])[C@@H](O[C@@H]2O[C@H](CO)[C@H](O)[C@H](O[C@]3(C(=O)[O-])C[C@H](O)[C@@H](NC(C)=O)[C@H]([C@H](O)[C@H](O)CO)O3)[C@H]2O)[C@H](O)[C@H]1NC(C)=O
- CMP-N-acetyl-beta-neuraminate (MNXM1103953; chebi:57812), C20H29N4O16P, charge -2, SMILES CC(=O)N[C@H]1[C@H]([C@H](O)[C@H](O)CO)O[C@](OP(=O)([O-])OC[C@H]2O[C@@H](N3C=CC(N)=NC3=O)[C@H](O)[C@@H]2O)(C(=O)[O-])C[C@@H]1O
- a beta-D-galactosyl-(1->4)-N-acetyl-beta-D-6-sulfooxy-glucosaminyl derivative (MNXM1133185; chebi:149663), C14H23NO14S*, charge -1, SMILES [*]O[C@@H]1O[C@H](COS(=O)(=O)[O-])[C@@H](O[C@@H]2O[C@H](CO)[C@H](O)[C@H](O)[C@H]2O)[C@H](O)[C@H]1NC(C)=O

The same reaction in each source database:
- Rhea 82907: a beta-D-galactosyl-(1->4)-N-acetyl-beta-D-6-sulfooxy-glucosaminyl derivative + CMP-N-acetyl-beta-neuraminate = an alpha-Neu5Ac-(2->3)-beta-D-Gal-(1->4)-beta-D-GlcNAc6S derivative + CMP + H(+)
